# References for The Corynebacterial Porin B (PorB) Family (TC 1.B.41)

Costa-Riu, N., E. Maier, A. Burkovski, R. Krämer, F. Lottspeich, and R. Benz. (2003). Identification of an anion-specific channel in the cell wall of the Gram-positive bacterium Corynebacterium glutamicum. Mol. Microbiol. 50: 1295-1308.
Ziegler, K., R. Benz, and G.E. Schulz. (2008). A putative α-helical porin from Corynebacterium glutamicum. J. Mol. Biol. 379: 482-491.